Category: Peptide receptors
Organism: Homo sapiens
Source: HGNC, mainclass

Members (7):
1. GHSR, KISS1R, MLNR, PRLHR, QRFPR, TRHR, UTS2R